Kinetic measurements of one enzymatic reaction
Human coronavirus HKU1: SARS coronavirus main proteinase (EC 3.4.22.69), rep (P0C6X2), 1a (P0C6U3).
  forward direction; inhibited by Boceprevir
Middle East respiratory syndrome-related coronavirus: SARS coronavirus main proteinase (EC 3.4.22.69), 1a (K9N638), rep (K9N7C7).
  forward direction; inhibited by Boceprevir; rate law Inhibition; recombinant; pH 7.5, 37 °C; concentration((HiLyteFluor488)-ESATLQSGLRKAK-(QXL520)-NH2) 2e-06 M, concentration(unknown compound) 1e-06 M, Activation constant(Boceprevir) 2.3e-07 ± 3e-08 M, IC50(Boceprevir) 3.8e-06 ± 4e-07 M, concentration(Boceprevir) 0 to 0.0003 M
Pipistrellus bat coronavirus HKU5: SARS coronavirus main proteinase (EC 3.4.22.69), rep (P0C6W4), 1a (P0C6T5).
  forward direction; inhibited by Telaprevir
SARS coronavirus: SARS coronavirus main proteinase (EC 3.4.22.69), 1a (P0C6U8), rep (P0C6X7).
  forward direction; inhibited by Telaprevir
SARS coronavirus: SARS coronavirus main proteinase (EC 3.4.22.69), 1a (P0C6U8), rep (P0C6X7). Source: Discovery of N-(benzo[1,2,3]triazol-1-yl)-N-(benzyl)acetamido)phenyl) carboxamides as severe acute respiratory syndrome coronavirus (SARS-CoV) 3CLpro inhibitors: identification of ML300 and noncovalent nanomolar inhibitors with an induced-fit binding (PMID 24080461).
  forward direction; inhibited by N-[4-[[2-(Benzotriazol-1-yl)acetyl]-(thiophen-3-ylmethyl)amino]phenyl]-2-methylpropanamide
  forward direction; inhibited by N-[4-[[2-(Benzotriazol-1-yl)acetyl]-(thiophen-3-ylmethyl)amino]phenyl]-2,2-dimethylpropanamide
  forward direction; inhibited by N-[4-[[2-(Benzotriazol-1-yl)acetyl]-(thiophen-3-ylmethyl)amino]phenyl]-3-methoxypropanamide
  forward direction; inhibited by N-[4-[[2-(Benzotriazol-1-yl)acetyl]-(thiophen-3-ylmethyl)amino]phenyl]cyclohexanecarboxamide
  forward direction; inhibited by 2-Methylpropyl N-[4-[[2-(benzotriazol-1-yl)acetyl]-(thiophen-3-ylmethyl)amino]phenyl]carbamate
  forward direction; inhibited by 2-(Benzotriazol-1-yl)-N-[4-(benzylamino)phenyl]-N-(thiophen-3-ylmethyl)acetamide
  forward direction; inhibited by 2-(Benzotriazol-1-yl)-N-[4-(2-methoxypyrimidin-5-yl)phenyl]-N-(thiophen-3-ylmethyl)acetamide
  forward direction; inhibited by 2-[2-(1H-1,2,3-Benzotriazol-1-yl)-N-(4-methanesulfonamidophenyl)acetamido]-N-tert-butyl-2-(thiophen-3-yl)acetamide
  forward direction; inhibited by N-[4-[[2-(Benzotriazol-1-yl)acetyl]-[2-(tert-butylamino)-2-oxo-1-thiophen-3-ylethyl]amino]phenyl]propanamide
  forward direction; inhibited by N-[4-[[2-(Benzotriazol-1-yl)acetyl]-[2-(tert-butylamino)-2-oxo-1-thiophen-3-ylethyl]amino]phenyl]cyclopropanecarboxamide
  forward direction; inhibited by N-(4-(2-(1H-Benzo[d][1,2,3]triazol-1-yl)-N-(2-(tert-butylamino)-2-oxo-1-(thiophen-3-yl)ethyl)acetamido)phenyl)cyclobutanecarboxamide
  forward direction; inhibited by 2-(4-Acetamido-N-[2-(4-phenyltriazol-1-yl)acetyl]anilino)-N-tert-butyl-2-thiophen-3-ylacetamide
SARS coronavirus: SARS coronavirus main proteinase (EC 3.4.22.69), rep (P0C6X7), 1a (P0C6U8).
  forward direction; inhibited by Boceprevir
SARS coronavirus: SARS coronavirus main proteinase (EC 3.4.22.69), rep (P0C6X7), 1a (P0C6U8). Source: Discovery of N-(benzo[1,2,3]triazol-1-yl)-N-(benzyl)acetamido)phenyl) carboxamides as severe acute respiratory syndrome coronavirus (SARS-CoV) 3CLpro inhibitors: identification of ML300 and noncovalent nanomolar inhibitors with an induced-fit binding (PMID 24080461).
  forward direction; inhibited by N-[4-[[2-(Benzotriazol-1-yl)acetyl]-(thiophen-3-ylmethyl)amino]phenyl]propanamide
  forward direction; inhibited by N-[4-[[2-(Benzotriazol-1-yl)acetyl]-(thiophen-3-ylmethyl)amino]phenyl]cyclopropanecarboxamide
  forward direction; inhibited by N-[4-[[2-(Benzotriazol-1-yl)acetyl]-(thiophen-3-ylmethyl)amino]phenyl]cyclobutanecarboxamide
  forward direction; inhibited by 2-(Benzotriazol-1-yl)-N-[4-(methylamino)phenyl]-N-(thiophen-3-ylmethyl)acetamide
  forward direction; inhibited by 2-(Benzotriazol-1-yl)-N-(4-phenylphenyl)-N-(thiophen-3-ylmethyl)acetamide
  forward direction; inhibited by 2-(Benzotriazol-1-yl)-N-(4-pyridin-3-ylphenyl)-N-(thiophen-3-ylmethyl)acetamide
  forward direction; inhibited by 2-(Benzotriazol-1-yl)-N-[4-(2-methoxypyridin-3-yl)phenyl]-N-(thiophen-3-ylmethyl)acetamide
  forward direction; inhibited by 2-(Benzotriazol-1-yl)-N-(4-pyridin-4-ylphenyl)-N-(thiophen-3-ylmethyl)acetamide
  forward direction; inhibited by 2-[2-(1H-1,2,3-Benzotriazol-1-yl)-N-(4-acetamidophenyl)acetamido]-N-tert-butyl-2-(thiophen-3-yl)acetamide
  forward direction; inhibited by N-[4-[[2-(Benzotriazol-1-yl)acetyl]-[2-(tert-butylamino)-2-oxo-1-thiophen-3-ylethyl]amino]phenyl]-2-methylpropanamide
  forward direction; inhibited by N-[4-[[2-(Benzotriazol-1-yl)acetyl]-[2-(tert-butylamino)-2-oxo-1-thiophen-3-ylethyl]amino]phenyl]-2,2-dimethylpropanamide
  forward direction; inhibited by N-[4-[[2-(Benzotriazol-1-yl)acetyl]-[2-(tert-butylamino)-2-oxo-1-thiophen-3-ylethyl]amino]phenyl]-1,2-oxazole-5-carboxamide
  forward direction; inhibited by (2R)-2-(4-Acetamido-N-[2-(benzotriazol-1-yl)acetyl]anilino)-N-(2-methylbutan-2-yl)-2-(1-methylpyrrol-3-yl)acetamide

Reaction: H2O + (HiLyteFluor488)-ESATLQSGLRKAK-(QXL520)-NH2 <-> SGLRKAK-(QXL520)-NH2 + (HiLyteFluor488)-ESATLQ (SABIO-RK)